Recon3D: Transport, extracellular (part 17 of 22)
Organism: Homo sapiens
2851 reactions and 317 genes.

2143. Transport of 2-Hydroxy-Glutarate, Extracellular
   2-Hydroxy-Glutarate [cytosol] => 2-Hydroxy-Glutarate [extracellular space]
   Evidence: PMID 16573641
   Note: no evidence found for such reaction, but detected in urine (HMDB59655)

2144. Transport of Glutarate, Extracellular
   Glutarate [cytosol] => Glutarate [extracellular space]
   Note: no evidence found for such reaction, but detected in urine (HMDB00661)

2145. Transport of 7Z, 10Z-Hexadecadienoic Acid into Extracellular Space
   H2O [cytosol] + ATP [cytosol] + 7Z,10Z-Hexadecadienoic Acid [cytosol] => H+ [cytosol] + ADP [cytosol] + Orthophosphate [cytosol] + 7Z,10Z-Hexadecadienoic Acid [extracellular space]
   Evidence: PMID 24653705, 9831619, 5555776, 23104810
   Note: ABC transport for very long chain fatty acids

2146. Transport of 7, 10, 13-Hexadecatrienoic Acid into Extracellular Space
   H2O [cytosol] + ATP [cytosol] + (Z,Z,Z)-7,10,13-Hexadecatrienoic Acid [cytosol] => H+ [cytosol] + ADP [cytosol] + Orthophosphate [cytosol] + (Z,Z,Z)-7,10,13-Hexadecatrienoic Acid [extracellular space]
   Evidence: PMID 24653705, 9831619, 5555776, 23104810
   Note: ABC transport for very long chain fatty acids

2147. Transport of Trans-Delta-2-Heptadecanoic Acid, Extracellular
   H2O [cytosol] + ATP [cytosol] + Trans-Delta-2-Heptadecanoic Acid [cytosol] => H+ [cytosol] + ADP [cytosol] + Orthophosphate [cytosol] + Trans-Delta-2-Heptadecanoic Acid [extracellular space]
   Evidence: PMID 24653705, 9831619, 5555776, 23104810
   Note: ABC transport for very long chain fatty acids

2148. Transport of Trans, Cis, Cis-2, 11, 14-Eicosatrienoic Acid
   H2O [cytosol] + ATP [cytosol] + Trans,Cis,Cis-2,11,14-Eicosatrienoic Acid [cytosol] => H+ [cytosol] + ADP [cytosol] + Orthophosphate [cytosol] + Trans,Cis,Cis-2,11,14-Eicosatrienoic Acid [extracellular space]
   Note: ABC transport for very long chain fatty acids

2149. Transport of 5, 8, 11, 14, 17-Eicosapentenoic Acid, Extracellular Space
   H2O [cytosol] + ATP [cytosol] + 5,8,11,14,17-Eicosapentenoic Acid [cytosol] => H+ [cytosol] + ADP [cytosol] + Orthophosphate [cytosol] + 5,8,11,14,17-Eicosapentenoic Acid [extracellular space]
   Evidence: PMID 24653705, 9831619, 5555776, 23104810
   Note: ABC transport for very long chain fatty acids

2150. Transport of Agmatinium into Extracellular Space
   Agmatine [cytosol] <=> Agmatine [extracellular space]
   Genes: SLC22A2
   Evidence: PMID 12538837
   Note: Moreover,  the  experiment  clearly  documents  that  ag-matine transport also works from inside to outside the cell. The  transport  mechanism  was  independent  of  Na+. However, from our point of view, the agmatinetransport  mechanism  in  rat  brain  may  well  correspond  toeither OCT2 or EMT. Thus, protonation of the amino group of agmatine dependsvery  much  on  pH.  For  example,  the  fraction  of  agmatinemolecules with a single positive charge will be 2.6% at pH 7.5and 21% at pH 8.5. If agmatine2was the substrate, thenuptake velocity should decline with increasing pH. However,the op

2151. Transport of Androst-4-Ene-3, 17-Dione, Extracellular
   H2O [cytosol] + ATP [cytosol] + Androst-4-Ene-3,17-Dione [cytosol] => H+ [cytosol] + ADP [cytosol] + Orthophosphate [cytosol] + Androst-4-Ene-3,17-Dione [extracellular space]
   Genes: ABCB1
   Evidence: PMID 15290871
   Note: Our studies indicate that several sex-steroid hormones are substrates for P-gp-mediated transport and are also able to induce P-gp expression at both the protein and mRNA level in vitro. Stimulation of P-gp ATPase catalytic activity by steroid hormones was also observed, suggesting physical interactions and identifying a need for further investigations to understand the in vivo effects of endogenous and synthetic steroid hormones on the expression and function of P-gp.

2152. Transport of 16Alpha-Hydroxydehydroepiandrosterone, Extracellular
   H2O [cytosol] + ATP [cytosol] + 16Alpha-Hydroxydehydroepiandrosterone [cytosol] => H+ [cytosol] + ADP [cytosol] + Orthophosphate [cytosol] + 16Alpha-Hydroxydehydroepiandrosterone [extracellular space]
   Genes: ABCB1
   Evidence: PMID 15290871
   Note: Our studies indicate that several sex-steroid hormones are substrates for P-gp-mediated transport and are also able to induce P-gp expression at both the protein and mRNA level in vitro. Stimulation of P-gp ATPase catalytic activity by steroid hormones was also observed, suggesting physical interactions and identifying a need for further investigations to understand the in vivo effects of endogenous and synthetic steroid hormones on the expression and function of P-gp.

2153. Transport of 3Alpha-Hydroxy-5Beta-Androstan-17-One, Extracellular
   H2O [cytosol] + ATP [cytosol] + 3Alpha-Hydroxy-5Beta-Androstan-17-One [cytosol] => H+ [cytosol] + ADP [cytosol] + Orthophosphate [cytosol] + 3Alpha-Hydroxy-5Beta-Androstan-17-One [extracellular space]
   Genes: ABCB1
   Evidence: PMID 15290871
   Note: Our studies indicate that several sex-steroid hormones are substrates for P-gp-mediated transport and are also able to induce P-gp expression at both the protein and mRNA level in vitro. Stimulation of P-gp ATPase catalytic activity by steroid hormones was also observed, suggesting physical interactions and identifying a need for further investigations to understand the in vivo effects of endogenous and synthetic steroid hormones on the expression and function of P-gp.

2154. HMR 9178
   3Alpha-Hydroxy-5Beta-Androstan-17-One [cytosol] <=> 3Alpha-Hydroxy-5Beta-Androstan-17-One [extracellular space]

2155. Transport of 5Alpha-Androstane-3, 17-Dione, Extracellular
   H2O [cytosol] + ATP [cytosol] + 5Alpha-Androstane-3,17-Dione [cytosol] => H+ [cytosol] + ADP [cytosol] + Orthophosphate [cytosol] + 5Alpha-Androstane-3,17-Dione [extracellular space]
   Genes: ABCB1
   Evidence: PMID 15290871
   Note: Our studies indicate that several sex-steroid hormones are substrates for P-gp-mediated transport and are also able to induce P-gp expression at both the protein and mRNA level in vitro. Stimulation of P-gp ATPase catalytic activity by steroid hormones was also observed, suggesting physical interactions and identifying a need for further investigations to understand the in vivo effects of endogenous and synthetic steroid hormones on the expression and function of P-gp.

2156. Transport of 5Alpha-Androstane-3Alpha, 17Beta-Diol, Extracellular
   H2O [cytosol] + ATP [cytosol] + 5Alpha-Androstane-3Alpha,17Beta-Diol [cytosol] => H+ [cytosol] + ADP [cytosol] + Orthophosphate [cytosol] + 5Alpha-Androstane-3Alpha,17Beta-Diol [extracellular space]
   Genes: ABCB1
   Evidence: PMID 15290871
   Note: Our studies indicate that several sex-steroid hormones are substrates for P-gp-mediated transport and are also able to induce P-gp expression at both the protein and mRNA level in vitro. Stimulation of P-gp ATPase catalytic activity by steroid hormones was also observed, suggesting physical interactions and identifying a need for further investigations to understand the in vivo effects of endogenous and synthetic steroid hormones on the expression and function of P-gp.

2157. Transport of 2-Hydroxyestradiol-17Beta, Extracellular
   H2O [cytosol] + ATP [cytosol] + 2-Hydroxyestradiol [cytosol] => H+ [cytosol] + ADP [cytosol] + Orthophosphate [cytosol] + 2-Hydroxyestradiol [extracellular space]
   Genes: ABCB1
   Evidence: PMID 15290871
   Note: Our studies indicate that several sex-steroid hormones are substrates for P-gp-mediated transport and are also able to induce P-gp expression at both the protein and mRNA level in vitro. Stimulation of P-gp ATPase catalytic activity by steroid hormones was also observed, suggesting physical interactions and identifying a need for further investigations to understand the in vivo effects of endogenous and synthetic steroid hormones on the expression and function of P-gp.

2158. Transport of 2-Methoxyestrone, Extracellular
   H2O [cytosol] + ATP [cytosol] + 2-Methoxyestrone [cytosol] => H+ [cytosol] + ADP [cytosol] + Orthophosphate [cytosol] + 2-Methoxyestrone [extracellular space]
   Genes: ABCB1
   Evidence: PMID 15290871
   Note: Our studies indicate that several sex-steroid hormones are substrates for P-gp-mediated transport and are also able to induce P-gp expression at both the protein and mRNA level in vitro. Stimulation of P-gp ATPase catalytic activity by steroid hormones was also observed, suggesting physical interactions and identifying a need for further investigations to understand the in vivo effects of endogenous and synthetic steroid hormones on the expression and function of P-gp.

2159. Transport of 2-Methoxyestradiol-17Beta, Extracellular
   H2O [cytosol] + ATP [cytosol] + 2-Methoxyestradiol-17Beta [cytosol] => H+ [cytosol] + ADP [cytosol] + Orthophosphate [cytosol] + 2-Methoxyestradiol-17Beta [extracellular space]
   Genes: ABCB1
   Evidence: PMID 15290871
   Note: Our studies indicate that several sex-steroid hormones are substrates for P-gp-mediated transport and are also able to induce P-gp expression at both the protein and mRNA level in vitro. Stimulation of P-gp ATPase catalytic activity by steroid hormones was also observed, suggesting physical interactions and identifying a need for further investigations to understand the in vivo effects of endogenous and synthetic steroid hormones on the expression and function of P-gp.

2160. Transport of 21-Hydroxyallopregnanolone, Extracellular
   H2O [cytosol] + ATP [cytosol] + 21-Hydroxyallopregnanolone [cytosol] => H+ [cytosol] + ADP [cytosol] + Orthophosphate [cytosol] + 21-Hydroxyallopregnanolone [extracellular space]
   Genes: ABCB1
   Evidence: PMID 15290871
   Note: Our studies indicate that several sex-steroid hormones are substrates for P-gp-mediated transport and are also able to induce P-gp expression at both the protein and mRNA level in vitro. Stimulation of P-gp ATPase catalytic activity by steroid hormones was also observed, suggesting physical interactions and identifying a need for further investigations to understand the in vivo effects of endogenous and synthetic steroid hormones on the expression and function of P-gp.

2161. Transport of 11-Deoxycortisol, Extracellular
   11-Deoxycortisol [cytosol] + H2O [cytosol] + ATP [cytosol] => H+ [cytosol] + ADP [cytosol] + Orthophosphate [cytosol] + 11-Deoxycortisol [extracellular space]
   Genes: ABCB1
   Evidence: PMID 15290871
   Note: Our studies indicate that several sex-steroid hormones are substrates for P-gp-mediated transport and are also able to induce P-gp expression at both the protein and mRNA level in vitro. Stimulation of P-gp ATPase catalytic activity by steroid hormones was also observed, suggesting physical interactions and identifying a need for further investigations to understand the in vivo effects of endogenous and synthetic steroid hormones on the expression and function of P-gp.

2162. Transport of 11-Deoxycorticosterone, Extracellular
   11-Deoxycorticosterone [cytosol] + H2O [cytosol] + ATP [cytosol] => H+ [cytosol] + ADP [cytosol] + Orthophosphate [cytosol] + 11-Deoxycorticosterone [extracellular space]
   Genes: ABCB1
   Evidence: PMID 15290871
   Note: Our studies indicate that several sex-steroid hormones are substrates for P-gp-mediated transport and are also able to induce P-gp expression at both the protein and mRNA level in vitro. Stimulation of P-gp ATPase catalytic activity by steroid hormones was also observed, suggesting physical interactions and identifying a need for further investigations to understand the in vivo effects of endogenous and synthetic steroid hormones on the expression and function of P-gp.

2163. Transport of Pregnenolone, Extracellular
   H2O [cytosol] + ATP [cytosol] + Pregnenolone [cytosol] => H+ [cytosol] + ADP [cytosol] + Orthophosphate [cytosol] + Pregnenolone [extracellular space]
   Genes: ABCB1
   Evidence: PMID 15290871
   Note: Our studies indicate that several sex-steroid hormones are substrates for P-gp-mediated transport and are also able to induce P-gp expression at both the protein and mRNA level in vitro. Stimulation of P-gp ATPase catalytic activity by steroid hormones was also observed, suggesting physical interactions and identifying a need for further investigations to understand the in vivo effects of endogenous and synthetic steroid hormones on the expression and function of P-gp.

2164. Transport of Allopregnanolone, Extracellular
   H2O [cytosol] + ATP [cytosol] + Allopregnanolone [cytosol] => H+ [cytosol] + ADP [cytosol] + Orthophosphate [cytosol] + Allopregnanolone [extracellular space]
   Genes: ABCB1
   Evidence: PMID 15290871
   Note: Our studies indicate that several sex-steroid hormones are substrates for P-gp-mediated transport and are also able to induce P-gp expression at both the protein and mRNA level in vitro. Stimulation of P-gp ATPase catalytic activity by steroid hormones was also observed, suggesting physical interactions and identifying a need for further investigations to understand the in vivo effects of endogenous and synthetic steroid hormones on the expression and function of P-gp.

2165. Transport of 17Alpha-Hydroxyprogesterone, Extracellular
   H2O [cytosol] + ATP [cytosol] + 17Alpha-Hydroxyprogesterone [cytosol] => H+ [cytosol] + ADP [cytosol] + Orthophosphate [cytosol] + 17Alpha-Hydroxyprogesterone [extracellular space]
   Genes: ABCB1
   Evidence: PMID 15290871
   Note: Our studies indicate that several sex-steroid hormones are substrates for P-gp-mediated transport and are also able to induce P-gp expression at both the protein and mRNA level in vitro. Stimulation of P-gp ATPase catalytic activity by steroid hormones was also observed, suggesting physical interactions and identifying a need for further investigations to understand the in vivo effects of endogenous and synthetic steroid hormones on the expression and function of P-gp.

2166. Transport of 17Alpha-Hydroxypregnenolone, Extracellular
   H2O [cytosol] + ATP [cytosol] + 17Alpha-Hydroxypregnenolone [cytosol] => H+ [cytosol] + ADP [cytosol] + Orthophosphate [cytosol] + 17Alpha-Hydroxypregnenolone [extracellular space]
   Genes: ABCB1
   Evidence: PMID 15290871
   Note: Our studies indicate that several sex-steroid hormones are substrates for P-gp-mediated transport and are also able to induce P-gp expression at both the protein and mRNA level in vitro. Stimulation of P-gp ATPase catalytic activity by steroid hormones was also observed, suggesting physical interactions and identifying a need for further investigations to understand the in vivo effects of endogenous and synthetic steroid hormones on the expression and function of P-gp.

2167. Transport of 5Alpha-Pregnane-3, 20-Dione, Extracellular
   H2O [cytosol] + ATP [cytosol] + 5Alpha-Pregnane-3,20-Dione [cytosol] => H+ [cytosol] + ADP [cytosol] + Orthophosphate [cytosol] + 5Alpha-Pregnane-3,20-Dione [extracellular space]
   Genes: ABCB1
   Evidence: PMID 15290871
   Note: Our studies indicate that several sex-steroid hormones are substrates for P-gp-mediated transport and are also able to induce P-gp expression at both the protein and mRNA level in vitro. Stimulation of P-gp ATPase catalytic activity by steroid hormones was also observed, suggesting physical interactions and identifying a need for further investigations to understand the in vivo effects of endogenous and synthetic steroid hormones on the expression and function of P-gp.

2168. Transport of Pregnenolone Sulfate, Extracellular
   H2O [cytosol] + ATP [cytosol] + Pregnenolone Sulfate [cytosol] => H+ [cytosol] + ADP [cytosol] + Orthophosphate [cytosol] + Pregnenolone Sulfate [extracellular space]
   Genes: ABCB1
   Evidence: PMID 15290871
   Note: Our studies indicate that several sex-steroid hormones are substrates for P-gp-mediated transport and are also able to induce P-gp expression at both the protein and mRNA level in vitro. Stimulation of P-gp ATPase catalytic activity by steroid hormones was also observed, suggesting physical interactions and identifying a need for further investigations to understand the in vivo effects of endogenous and synthetic steroid hormones on the expression and function of P-gp.

2169. Transport of 17Alpha-Hydroxypregnenolone Sulfate, Extracellular
   H2O [cytosol] + ATP [cytosol] + 17Alpha-Hydroxypregnenolone Sulfate [cytosol] => H+ [cytosol] + ADP [cytosol] + Orthophosphate [cytosol] + 17Alpha-Hydroxypregnenolone Sulfate [extracellular space]
   Genes: ABCB1
   Evidence: PMID 15290871
   Note: Our studies indicate that several sex-steroid hormones are substrates for P-gp-mediated transport and are also able to induce P-gp expression at both the protein and mRNA level in vitro. Stimulation of P-gp ATPase catalytic activity by steroid hormones was also observed, suggesting physical interactions and identifying a need for further investigations to understand the in vivo effects of endogenous and synthetic steroid hormones on the expression and function of P-gp.

2170. Transport (ATP-Dependent) into Extracellular Space, EC 3.6.3.44
   H2O [cytosol] + ATP [cytosol] + 4-Hydroxy-2-Nonenal [cytosol] => H+ [cytosol] + ADP [cytosol] + Orthophosphate [cytosol] + 4-Hydroxy-2-Nonenal [extracellular space]
   Genes: ABCC1
   Evidence: PMID 17121932

2171. Transport by Glut-5 Transporter into Extracellular Space
   D-Glucarate [extracellular space] <=> D-Glucarate [cytosol]
   Genes: SLC2A5
   Evidence: PMID 23084044
   Note: Radiolabeled Glucarate ([(99m)Tc]GLA) uptake is related to GLUT-5 transporter expression and transport.

2172. 2-Hydroxyphenylacetate Proton Symport, Cytosol, EC 3.6.3.44
   H+ [cytosol] + 2-Hydroxyphenylacetate [cytosol] <=> H+ [extracellular space] + 2-Hydroxyphenylacetate [extracellular space]
   Genes: SLC16A1
   Evidence: PMID 15686408
   Note: Proton symport by monocarboxylic acid transporter (MCT1). Also known as SLC16A1. (Entrez Gene ID: 6566)

2173. N (8)-Acetylspermidinium Transport, Cytosol
   N(8)-Acetylspermidine [cytosol] <=> N(8)-Acetylspermidine [extracellular space]
   Genes: SLC22A1
   Evidence: PMID 23851697
   Note: OCT1 also known as SLC22A1. Polymaine transporter are not well understood however it is believed that OCT1 is the transporter of spermidine.

2174. Facilitated Diffusion Through Uniport Oct2 into Extracellular Space
   N-Methylsalsolinol [cytosol] <=> N-Methylsalsolinol [extracellular space]
   Genes: SLC22A2
   Evidence: PMID 17460754
   Note: evidence for uptake in kidney and neuroblastoma cells by the OCT2 transporter (encoded by solute carrier (SLC) 22A2 gene)

2175. Transport by Pmat Transporter into Extracellular Space, EC 3.6.3.44
   H+ [cytosol] + N-Methylsalsolinol [cytosol] <=> H+ [extracellular space] + N-Methylsalsolinol [extracellular space]
   Genes: SLC29A4
   Evidence: PMID 26376205
   Note: evidence for uptake in vitro in kidney cells, probably through the PMAT transporter using proton gradient

2176. Facilitated Diffusion Through Uniport Oct2 into Extracellular Space, EC 3.6.3.44
   (-)-Salsolinol [cytosol] <=> (-)-Salsolinol [extracellular space]
   Genes: SLC22A2
   Evidence: PMID 17460754
   Note: evidence for uptake in kidney and neuroblastoma cells by the OCT2 transporter (encoded by solute carrier (SLC) 22A2 gene)

2177. Transport by Monocarboxylate Transporter-2 into Extracellular Space
   H+ [extracellular space] + 2-Oxobutanoate [extracellular space] <=> H+ [cytosol] + 2-Oxobutanoate [cytosol]
   Genes: SLC16A7
   Evidence: PMID 9786900
   Note: Proton-coupled monocarboxylate transporter. Catalyzes the rapid transport across the plasma membrane of many monocarboxylates such as lactate, pyruvate, branched-chain oxo acids derived from leucine, valine and isoleucine, and the ketone bodies acetoacetate, beta-hydroxybutyrate and acetate.

2178. Transport by ABCg2 into Extracellular Space, EC 3.6.3.44
   H2O [cytosol] + ATP [cytosol] + Protoporphyrin [cytosol] => H+ [cytosol] + ADP [cytosol] + Orthophosphate [cytosol] + Protoporphyrin [extracellular space]
   Genes: ABCG2
   Evidence: PMID 20705604
   Note: ABCG2 strongly interacts with heme, hemin, PPIX, ZnPPIX, CoPPIX, and much less efficiently with pheophorbide a, but not with vitamin B12."

2179. Tyraminium Proton Symport, Cytosol, EC 3.6.3.44
   H+ [cytosol] + Tyramine [cytosol] <=> H+ [extracellular space] + Tyramine [extracellular space]
   Genes: SLC29A4
   Evidence: PMID 16099839
   Note: Also known as PMAT.

2180. Tyraminium Transport, Cytosol, EC 3.6.3.44
   Tyramine [cytosol] <=> Tyramine [extracellular space]
   Genes: SLC22A1 or SLC22A2 or SLC22A3
   Evidence: PMID 16722235
   Note: OCT1 and OCT2 expressed in  liver and kidney, respectively. OCT3 broader distribution. Also known as SLC22A1-3.

2181. Tryptaminium Transport, Cytosol
   H+ [cytosol] + Tryptamine [cytosol] <=> H+ [extracellular space] + Tryptamine [extracellular space]
   Genes: SLC29A4
   Evidence: PMID 16099839, 22396231
   Note: Also known as PMAT.

2182. Transport in via Sodium Symport into Extracellular Space
   Sodium [extracellular space] + Selenomethionine [extracellular space] => Sodium [cytosol] + Selenomethionine [cytosol]
   Genes: SLC38A1 or SLC6A14 or SLC38A2 or SLC22A5 or (SLC6A19 and CLTRN) or (SLC6A19 and ACE2)
   Evidence: PMID 2723818
   Note: The results of the present study unequivocally prove the existence of a common Na+-dependent transport mechanism for Se-Met and Met in the jejunal BBM. SeMet and Met were actively transported across the BBM by a mechanism specific for neutral amino acids.

2183. Assumed Passive Diffusion into Extracellular Space
   Selenomethionine [extracellular space] <=> Selenomethionine [cytosol]
   Note: no evidence found for specific transporter

2184. Transport (ATP-Dependent) into Extracellular Space, EC 3.6.3.44
   H2O [cytosol] + ATP [cytosol] + 18R-Hydroxy-5Z,8Z,11Z,14Z,16E-Eicosapentaenoic Acid [cytosol] => H+ [cytosol] + ADP [cytosol] + Orthophosphate [cytosol] + 18R-Hydroxy-5Z,8Z,11Z,14Z,16E-Eicosapentaenoic Acid [extracellular space]
   Genes: ABCC4 or ABCC1
   Evidence: PMID 18353444, 23945567

2185. Transport (ATP-Dependent) into Extracellular Space
   H2O [cytosol] + ATP [cytosol] + (+-)-5-Hydroxy-6E,8Z,11Z,14Z,17Z-Eicosapentaenoic Acid [cytosol] => H+ [cytosol] + ADP [cytosol] + Orthophosphate [cytosol] + (+-)-5-Hydroxy-6E,8Z,11Z,14Z,17Z-Eicosapentaenoic Acid [extracellular space]
   Genes: ABCC4 or ABCC1
   Evidence: PMID 18353444, 23945567

2186. Transport (ATP-Dependent) into Extracellular Space, EC 3.6.3.44
   H2O [cytosol] + ATP [cytosol] + 5,15-Dihydroxyeicosatetraenoic Acid [cytosol] => H+ [cytosol] + ADP [cytosol] + Orthophosphate [cytosol] + 5,15-Dihydroxyeicosatetraenoic Acid [extracellular space]
   Genes: ABCC4 or ABCC1
   Evidence: PMID 18353444, 23945567

2187. Transport (ATP-Dependent) into Extracellular Space
   H2O [cytosol] + ATP [cytosol] + 15-Deoxy-Prostaglandin J2 [cytosol] => H+ [cytosol] + ADP [cytosol] + Orthophosphate [cytosol] + 15-Deoxy-Prostaglandin J2 [extracellular space]
   Genes: ABCC4 or ABCC1
   Evidence: PMID 12835412, 18353444

2188. Transport (ATP-Dependent) into Extracellular Space, EC 3.6.3.44
   H2O [cytosol] + ATP [cytosol] + 11-Dehydrothromboxane B2 [cytosol] => H+ [cytosol] + ADP [cytosol] + Orthophosphate [cytosol] + 11-Dehydrothromboxane B2 [extracellular space]
   Genes: ABCC4 or ABCC1
   Evidence: PMID 12835412, 18353444

2189. Transport by Ent1/Ent2 into Extracellular Space
   Quinonoid Dihydrobiopterin [extracellular space] <=> Quinonoid Dihydrobiopterin [cytosol]
   Genes: SLC29A2 or SLC29A1
   Evidence: PMID 20956085
   Note: The molecular basis of BH(2), and BH(4) across the plasma membrane is ENT2. hENT1 could also transport the pterins but less efficiently.  PMID: 20956085"

2190. Export Mediated by ATP Binding Cassette (ABC) Transporters, EC 3.6.3.44
   H2O [cytosol] + ATP [cytosol] + Sphingosine 1-Phosphate [cytosol] => H+ [cytosol] + ADP [cytosol] + Orthophosphate [cytosol] + Sphingosine 1-Phosphate [extracellular space]
   Genes: ABCC1 or ABCA1
   Note: evidenced in mast cells (ABCC1), astrocytes (ABCA1), endothelial cells (ABCA1 & ABCC1) but not in erythrocytes

2191. Facilitated Diffusion Through Uniport Octs Transporters into Extracellular Space
   Trimethylenediaminium [cytosol] <=> Trimethylenediaminium [extracellular space]
   Genes: SLC22A1 or SLC22A2 or SLC22A3
   Evidence: PMID 23458604, 21128598
   Note: inferred from putrescine (whose strucutre is close to 1,3-diaminopropane) and polyamins transport : carrier-mediated transport for polyamins

2192. (3, 4-Dihydroxyphenyl)Acetate (Dopac) Transport, Cytosol
   (3,4-Dihydroxyphenyl)Acetate [cytosol] <=> (3,4-Dihydroxyphenyl)Acetate [extracellular space]
   Genes: SLC22A8 or SLC22A6
   Evidence: PMID 14737013
   Note: Greater uptake with OAT3 compared to OAT1. Also knnown as OAT3 (SLC22A8) and OAT1 (SLC22A6).

2193. 3, 4-Dihydroxymandelate Transport, Cytosol
   3,4-Dihydroxymandelate [cytosol] <=> 3,4-Dihydroxymandelate [extracellular space]
   Genes: SLC22A8 or SLC22A6
   Evidence: PMID 14737013
   Note: Greater uptake with OAT3 compared to OAT1. Also knnown as OAT3 (SLC22A8) and OAT1 (SLC22A6).

2194. 5-Methoxytryptophol Transport, Cytosol
   5-Methoxytryptophol [cytosol] <=> 5-Methoxytryptophol [extracellular space]
   Genes: SLC22A8 or SLC22A6
   Evidence: PMID 14737013
   Note: Greater uptake with OAT1 compared to OAT3. Also knnown as OAT3 (SLC22A8) and OAT1 (SLC22A6). Secretion of CE620 5also occur.

2195. Transport of Isobutyrylglycine into Extracellular Space
   Isobutyrylglycine [cytosol] => Isobutyrylglycine [extracellular space]
   Evidence: PMID 20836999
   Note: Following accumulation of acylcarnitines C5DC and C4, of 3-hydroxyglutaric acid and isobutyrylglycine in body fluids, sequence analysis in the GCDH gene revealed homozygosity for a missense mutation in exon 6, c.482G>A, p.Arg161Gln, which had been reported in GA1 before. No evidence found for such reaction, but detected in urine (HMDB00730).

2196. Transport of N-Acetyl-L-Cysteine into Extracellular Space
   N-Acetyl-L-Cysteine [cytosol] <=> N-Acetyl-L-Cysteine [extracellular space]
   Note: NAC (N-acetyl-L-cysteine), however, is a membrane-permeable cysteine precursor that does not require active transport and delivers cysteine to the cell in a unique way (Fig. 1) (Sen 1997). After free NAC enters a cell, it is rapidly hydrolyzed to release cysteine, a precursor of GSH. GSH is synthesized by the coactions of c-glutamylcysteine synthetase and GSH synthetase. The synthesis of GSH is limited by the availability of substrates

2197. Transport of 4-Hydroxybenzoate, Extracellular Space
   4-Hydroxybenzoate [cytosol] => 4-Hydroxybenzoate [extracellular space]
   Note: No evidence found for such reaction, so diffusion assumed.

2198. Transport of Succinic Semialdehyde, Extracellular Space
   Succinic Semialdehyde [cytosol] <=> Succinic Semialdehyde [extracellular space]
   Note: No evidence found for such reaction, so diffusion assumed.

2199. Transport of 15(R)-HEPE, Extracellular Space, Active Transport, EC 3.1.2.2
   H2O [cytosol] + ATP [cytosol] + 15R-Hydroxy-5Z,8Z,11Z,13E,17Z-Eicosapentaenoic Acid [cytosol] => H+ [cytosol] + ADP [cytosol] + Orthophosphate [cytosol] + 15R-Hydroxy-5Z,8Z,11Z,13E,17Z-Eicosapentaenoic Acid [extracellular space]
   Evidence: PMID 24653705, 9831619, 5555776, 23104810
   Note: Energy required for efflux of long chain fatty acids. We surmised that E. coli already possesses the ability to secrete FFA via native drug efflux pumps or other transport machinery and sought to identify the genes responsible in this study such that they could be overexpressed to allow improved production of FFA.

2200. Transport of Succinic Semialdehyde, Extracellular Space
   Ecgoninium Methyl Ester [cytosol] <=> Ecgoninium Methyl Ester [extracellular space]
   Note: No evidence found for such reaction, so diffusion assumed.

2201. Transport of 12 Hydroxy Arachidonic Acid, Extracellular Space, Active Transport
   H2O [cytosol] + ATP [cytosol] + 12 Hydroxy Arachidonic Acid [cytosol] => H+ [cytosol] + ADP [cytosol] + Orthophosphate [cytosol] + 12 Hydroxy Arachidonic Acid [extracellular space]
   Evidence: PMID 9831619, 5555776, 23104810
   Note: Energy required for efflux of long chain fatty acids. We surmised that E. coli already possesses the ability to secrete FFA via native drug efflux pumps or other transport machinery and sought to identify the genes responsible in this study such that they could be overexpressed to allow improved production of FFA.

2202. Transport of 18 Hydroxy Arachidonic Acid, Extracellular Space, Active Transport
   H2O [cytosol] + ATP [cytosol] + 18 Hydroxy Arachidonic Acid [cytosol] => H+ [cytosol] + ADP [cytosol] + Orthophosphate [cytosol] + 18 Hydroxy Arachidonic Acid [extracellular space]
   Evidence: PMID 9831619, 5555776, 23104810
   Note: Energy required for efflux of long chain fatty acids. We surmised that E. coli already possesses the ability to secrete FFA via native drug efflux pumps or other transport machinery and sought to identify the genes responsible in this study such that they could be overexpressed to allow improved production of FFA.

2203. Transport of Squalene, Extracellular Space, within Chylomicron
   Squalene [cytosol] => Squalene [extracellular space]
   Evidence: PMID 10998465
   Note: Lipids, retinyl palmitate, squalene and non-cholesterol sterols were measured at baseline and after 3, 4, 6, 9, 12 and 24 h postprandially in plasma, chylomicron, VLDL and VLDL bottom and, in six randomly chosen subjects, also in IDL, LDL and HDL. In the fasting samples, squalene was mainly transported in LDL and HDL, whereas in squalene-supplemented postprandium most of squalene was carried in the triglyceride-rich lipoproteins. Postprandial squalene and retinyl palmitate curves closely resembled each other. After the squalene-enriched dietary fat load, squalene was significantly increased co

2204. Transport of Ornithine, Extracellular Space
   H+ [extracellular space] + D-Ornithine [cytosol] <=> H+ [cytosol] + D-Ornithine [extracellular space]
   Evidence: PMID 12807890
   Note: Two isoforms of the human ornithine carrier, ORC1 and ORC2, have been identified by overexpression of the proteins in bacteria and by study of the transport properties of the purified proteins reconstituted into liposomes. Both transport L-isomers of ornithine, lysine, arginine, and citrulline by exchange and by unidirectional mechanisms, and they are inactivated by the same inhibitors. ORC2 has a broader specificity than ORC1, and L- and D-histidine, L-homoarginine, and D-isomers of ornithine, lysine, and ornithine are all substrates. Both proteins are expressed in a wide range of human tissu

2205. HMR 9180
   D-Ornithine [cytosol] <=> D-Ornithine [extracellular space]

2206. Transport of 5-Guanidino-2-Oxopentanoic Acid, Extracellular
   5-Guanidino-2-Oxopentanoic Acid [cytosol] <=> 5-Guanidino-2-Oxopentanoic Acid [extracellular space]
   Note: No evidence found for such reaction, so diffusion assumed.

2207. Transport of 3Beta-Hydroxyandrost-5-En-17-One
   H2O [cytosol] + ATP [cytosol] + 3Beta-Hydroxyandrost-5-En-17-One [cytosol] => H+ [cytosol] + ADP [cytosol] + Orthophosphate [cytosol] + 3Beta-Hydroxyandrost-5-En-17-One [extracellular space]
   Evidence: PMID 15448171
   Note: transport mechanism similar to dheas is assumed. These results suggest that although BCRP is expressed at the BBB it plays a minor role in active efflux transport of DHEAS and mitoxantrone out of brain and that one or more GF120918-sensitive efflux transporters distinct from BCRP or P-gp contributes to the brain efflux of DHEAS and mitoxantrone.

2208. Transport of Estrone, Extracellular
   H2O [cytosol] + ATP [cytosol] + Estrone [cytosol] => H+ [cytosol] + ADP [cytosol] + Orthophosphate [cytosol] + Estrone [extracellular space]
   Evidence: PMID 15290871, 11105986
   Note: Our studies indicate that several sex-steroid hormones are substrates for P-gp-mediated transport and are also able to induce P-gp expression at both the protein and mRNA level in vitro. Stimulation of P-gp ATPase catalytic activity by steroid hormones was also observed, suggesting physical interactions and identifying a need for further investigations to understand the in vivo effects of endogenous and synthetic steroid hormones on the expression and function of P-gp. Transport mechsniam similar to estrone-sulphate is assumed.

2209. Transport of 2-Hydroxyestrone, Extracellular
   H2O [cytosol] + ATP [cytosol] + 2-Hydroxyestrone [cytosol] => H+ [cytosol] + ADP [cytosol] + Orthophosphate [cytosol] + 2-Hydroxyestrone [extracellular space]
   Evidence: PMID 15290871, 11105986
   Note: Our studies indicate that several sex-steroid hormones are substrates for P-gp-mediated transport and are also able to induce P-gp expression at both the protein and mRNA level in vitro. Stimulation of P-gp ATPase catalytic activity by steroid hormones was also observed, suggesting physical interactions and identifying a need for further investigations to understand the in vivo effects of endogenous and synthetic steroid hormones on the expression and function of P-gp. Transport mechsniam similar to estrone-sulphate is assumed.

2210. Transport of Cholesterol-Ester-Palm, Extracellular Space, within Lipoproteins
   Cholest-5-En-3Beta-Yl Hexadecanoate [cytosol] => Cholest-5-En-3Beta-Yl Hexadecanoate [extracellular space]
   Evidence: PMID 10998465
   Note: Lipids, retinyl palmitate, squalene and non-cholesterol sterols were measured at baseline and after 3, 4, 6, 9, 12 and 24 h postprandially in plasma, chylomicron, VLDL and VLDL bottom and, in six randomly chosen subjects, also in IDL, LDL and HDL. In the fasting samples, squalene was mainly transported in LDL and HDL, whereas in squalene-supplemented postprandium most of squalene was carried in the triglyceride-rich lipoproteins. Postprandial squalene and retinyl palmitate curves closely resembled each other. After the squalene-enriched dietary fat load, squalene was significantly increased co

2211. Transport of (24S)-24-Hydroxycholesterol, Extracellular Space, within Lipoproteins
   (24S)-24-Hydroxycholesterol [cytosol] => (24S)-24-Hydroxycholesterol [extracellular space]
   Evidence: PMID 10998465
   Note: Lipids, retinyl palmitate, squalene and non-cholesterol sterols were measured at baseline and after 3, 4, 6, 9, 12 and 24 h postprandially in plasma, chylomicron, VLDL and VLDL bottom and, in six randomly chosen subjects, also in IDL, LDL and HDL. In the fasting samples, squalene was mainly transported in LDL and HDL, whereas in squalene-supplemented postprandium most of squalene was carried in the triglyceride-rich lipoproteins. Postprandial squalene and retinyl palmitate curves closely resembled each other. After the squalene-enriched dietary fat load, squalene was significantly increased co

2212. Transport of 26-Hydroxycholesterol, Extracellular Space, within Lipoproteins
   27-Hydroxycholesterol [cytosol] => 27-Hydroxycholesterol [extracellular space]
   Evidence: PMID 10998465
   Note: Lipids, retinyl palmitate, squalene and non-cholesterol sterols were measured at baseline and after 3, 4, 6, 9, 12 and 24 h postprandially in plasma, chylomicron, VLDL and VLDL bottom and, in six randomly chosen subjects, also in IDL, LDL and HDL. In the fasting samples, squalene was mainly transported in LDL and HDL, whereas in squalene-supplemented postprandium most of squalene was carried in the triglyceride-rich lipoproteins. Postprandial squalene and retinyl palmitate curves closely resembled each other. After the squalene-enriched dietary fat load, squalene was significantly increased co

2213. Transport of 25-Hydroxycholesterol, Extracellular Space, within Lipoproteins
   25-Hydroxycholesterol [cytosol] => 25-Hydroxycholesterol [extracellular space]
   Evidence: PMID 10998465
   Note: Lipids, retinyl palmitate, squalene and non-cholesterol sterols were measured at baseline and after 3, 4, 6, 9, 12 and 24 h postprandially in plasma, chylomicron, VLDL and VLDL bottom and, in six randomly chosen subjects, also in IDL, LDL and HDL. In the fasting samples, squalene was mainly transported in LDL and HDL, whereas in squalene-supplemented postprandium most of squalene was carried in the triglyceride-rich lipoproteins. Postprandial squalene and retinyl palmitate curves closely resembled each other. After the squalene-enriched dietary fat load, squalene was significantly increased co

2214. Transport of Desmosterol, Extracellular Space, within Lipoproteins
   Desmosterol [cytosol] => Desmosterol [extracellular space]
   Evidence: PMID 10998465
   Note: Lipids, retinyl palmitate, squalene and non-cholesterol sterols were measured at baseline and after 3, 4, 6, 9, 12 and 24 h postprandially in plasma, chylomicron, VLDL and VLDL bottom and, in six randomly chosen subjects, also in IDL, LDL and HDL. In the fasting samples, squalene was mainly transported in LDL and HDL, whereas in squalene-supplemented postprandium most of squalene was carried in the triglyceride-rich lipoproteins. Postprandial squalene and retinyl palmitate curves closely resembled each other. After the squalene-enriched dietary fat load, squalene was significantly increased co